Organism: Pseudomonas aeruginosa PAO1
Location: Cytoplasmic Membrane

Protein: conserved hypothetical protein (PA2910); also called yebN